# hsa-miR-6864-5p

Organism: Homo sapiens
Source: miRTarBase
Content: experimentally tested microRNA to target interactions; genes are those of the organism named

Weak evidence from HITS-CLIP, PMID 23313552 (1):
- MEAF6 (MYST/Esa1 associated factor 6)

Weak evidence from HITS-CLIP, PMID 23824327 (3):
ABCC12, CA8, CDKL1

Weak evidence from PAR-CLIP, PMID 20371350 (8):
- AKAP17A (A-kinase anchoring protein 17A)
- AKR1B10 (aldo-keto reductase family 1 member B10)
- ASB1 (ankyrin repeat and SOCS box containing 1)
- CCDC6 (coiled-coil domain containing 6)
- FRMPD4 (FERM and PDZ domain containing 4)
- NUFIP2 (nuclear FMR1 interacting protein 2)
- SCAMP4 (secretory carrier membrane protein 4)
- SMCR8 (SMCR8-C9orf72 complex subunit)

Weak evidence from PAR-CLIP, PMID 21572407 (5):
- TRIM66 (tripartite motif containing 66)
- KLHL15 (kelch like family member 15)
- NR6A1 (nuclear receptor subfamily 6 group A member 1)
- MECP2 (methyl-CpG binding protein 2)
- SIAH2 (siah E3 ubiquitin protein ligase 2)

Weak evidence from PAR-CLIP, PMID 22012620 (1):
CLDN11

Weak evidence from PAR-CLIP, PMID 22100165 (15):
- CCDC80 (coiled-coil domain containing 80)
- CITED2 (Cbp/p300 interacting transactivator with ED-rich tail 2)
- HAX1 (HCLS1 associated protein X-1)
- HDX (highly divergent homeobox)
- HS3ST1 (heparan sulfate-glucosamine 3-sulfotransferase 1)
- LIFR (LIF receptor subunit alpha)
- LLPH (LLP homolog, long-term synaptic facilitation factor)
- MSH6 (mutS homolog 6)
- MTNAP1 (mitochondrial nucleoid associated protein 1)
- ONECUT1 (one cut homeobox 1)
- SETD9 (SET domain containing 9)
- TMCC3 (transmembrane and coiled-coil domain family 3)
- TMEM106B (transmembrane protein 106B)
- UBE2D3 (ubiquitin conjugating enzyme E2 D3)
- ZFP3 (ZFP3 zinc finger protein)

Weak evidence from PAR-CLIP, PMID 22291592 (2):
- CBLL2 (Cbl proto-oncogene like 2)
- OXGR1 (oxoglutarate receptor 1)

Weak evidence from PAR-CLIP, PMID 23446348 (6):
- FTH1 (ferritin heavy chain 1)
- FYRD1 (FYRN and FYRC domains INO80 complex interactor 1)
- KCTD12 (potassium channel tetramerization domain containing 12)
- NONO (non-POU domain containing octamer binding)
- WEE1 (WEE1 G2 checkpoint kinase)
- ZNF354B (zinc finger protein 354B)

Weak evidence from PAR-CLIP, PMID 23592263 (20):
- ASH1L (ASH1 like histone lysine methyltransferase)
- DUSP9 (dual specificity phosphatase 9)
- DAB2 (DAB adaptor protein 2)
- GLUD1 (glutamate dehydrogenase 1)
- MYL9 (myosin light chain 9)
- RAPGEF1 (Rap guanine nucleotide exchange factor 1)
- RANBP10 (RAN binding protein 10)
- COX15 (cytochrome c oxidase assembly factor COX15)
- ICMT (isoprenylcysteine carboxyl methyltransferase)
- TAGLN2 (transgelin 2)
- CD81 (CD81 molecule)
- PDIA6 (protein disulfide isomerase family A member 6)
- GPR35 (G protein-coupled receptor 35)
- PIGP (phosphatidylinositol glycan anchor biosynthesis class P)
- SP2 (Sp2 transcription factor)
- HCN2 (hyperpolarization activated cyclic nucleotide gated potassium and sodium channel 2)
- EPB41L4B (erythrocyte membrane protein band 4.1 like 4B)
- ALPK3 (alpha kinase 3)
- GLO1 (glyoxalase I)
- PCSK9 (proprotein convertase subtilisin/kexin type 9)

Weak evidence from PAR-CLIP, PMID 24398324 (4):
MAT2A, MDM2, PSMD7, NCOA2

Weak evidence from PAR-CLIP, PMID 26701625 (11):
- FBRS (fibrosin)
- KCNC4 (potassium voltage-gated channel subfamily C member 4)
- MIDN (midnolin)
- PFN1 (profilin 1)
- PPP2R2A (protein phosphatase 2 regulatory subunit Balpha)
- PTPA (protein phosphatase 2 phosphatase activator)
- RBM14-RBM4 (RBM14-RBM4 readthrough)
- RCOR1 (REST corepressor 1)
- SMYD5 (SMYD family member 5)
- SRF (serum response factor)
- TTL (tubulin tyrosine ligase)

Weak evidence from PAR-CLIP, PMID 27292025 (2):
- ASAP1 (ArfGAP with SH3 domain, ankyrin repeat and PH domain 1)
- LGALS3BP (galectin 3 binding protein)
